KIAA0415: innate immunity interactions
Curated in InnateDB. Organism: Homo sapiens.

Complex of 12 interactors (physical association). anti tag coimmunoprecipitation, epithelial cell, embryonic kidney cell line, PMID 21903422